Target: hsa-miR-18b-3p
Organism: Homo sapiens
Identifier: MIMAT0004751

Regulation collected from pathway and interaction resources:
E2F1 (Transcription factor E2F1) regulates transcription of hsa-miR-18b-3p [TransmiR; PMID 19034270]
ESR1 (Estrogen receptor) induces transcription of hsa-miR-18b-3p [TransmiR; PMID 19706389]
JUN (Transcription factor Jun) induces transcription of hsa-miR-18b-3p [TransmiR; PMID 23681229]
MAX (Protein max) induces transcription of hsa-miR-18b-3p [TransmiR; PMID 20080637]
MITF (Microphthalmia-associated transcription factor) regulates transcription of hsa-miR-18b-3p [TransmiR; PMID 19056895]
MYC (Myc proto-oncogene protein) induces transcription of hsa-miR-18b-3p [TransmiR; PMID 23681229]
MYCN (N-myc proto-oncogene protein) induces transcription of hsa-miR-18b-3p [TransmiR; PMID 20080637]
RUNX1 (Runt-related transcription factor 1) represses transcription of hsa-miR-18b-3p [TransmiR; PMID 17589498]